Pathway: D-alanine biosynthesis
Organism: Ralstonia nicotianae (strain ATCC BAA-1114 / GMI1000) (Ralstonia solanacearum)

Class: Amino-acid biosynthesis

Sub-pathway: D-alanine from L-alanine
Step 1 of 1: Alanine racemase, gene alr (RSc1371), UniProt Q8XZM4, EC 5.1.1.1
  L-alanine = D-alanine [RHEA:20249]
  Cofactors: pyridoxal 5'-phosphate
  Function: Catalyzes the interconversion of L-alanine and D-alanine. May also act on other amino acids.
  Evidence for the pathway: by sequence model
